Heme O biosynthesis in Staphylococcus aureus (strain bovine RF122 / ET3-1)

Class: Porphyrin-containing compound metabolism

Sub-pathway: heme O from protoheme
Step 1 of 1: Protoheme IX farnesyltransferase, gene ctaB (SAB0981), UniProt Q2YX83, EC 2.5.1.141
  heme b + (2E,6E)-farnesyl diphosphate + H2O = Fe(II)-heme o + diphosphate [RHEA:28070]
  Location: Cell membrane; Multi-pass membrane protein
  Function: Converts heme B (protoheme IX) to heme O by substitution of the vinyl group on carbon 2 of heme B porphyrin ring with a hydroxyethyl farnesyl side group.
  Evidence for the pathway: by sequence model
